Relations of Homo sapiens ZNF33B in Comparative Toxicogenomics Database, through Pathway Commons
Pathway Commons computed the links between genes from records about chemicals. Many just mean that two genes share a chemical or a treatment in the cited papers.

ZNF33B has its expression controlled by PIK3CA [PMID 20453058].
ZNF33B is affected by Arsenic Trioxide [PMID 20458559]; Copper [PMID 20971185]; N(alpha)-methyl-L-tryptophan [PMID 31054353]; Resveratrol [PMID 19371625, 23557933]; aristolochic acid A [PMID 33212167]; butanal [PMID 26079696]; cisplatin [PMID 27392435]; coumarin [PMID 35688186]; cyclosporin A [PMID 25562108, 27989131]; dicrotophos [PMID 28302478]; ethanol [PMID 28986285]; methyl methanesulfonate [PMID 23649840]; methylmercury chloride [PMID 28001369]; nickel atom [PMID 25583101]; quercetin [PMID 21632981]; silicon dioxide [PMID 25351596]; sodium arsenite [PMID 28595984, 34032870]; sulforaphane [PMID 31838189]; sunitinib [PMID 31533062]; trichostatin A [PMID 28542535]; tunicamycin [PMID 29453283]; urethane [PMID 28818685]; valproic acid [PMID 27188386, 29154799].